EC 1.14.14.56: 1,8-cineole 2-exo-monooxygenase (BRENDA)
MetaCyc pathways: 1,8-cineole degradation

Protein:
- Homo sapiens, Rattus norvegicus [Duisken 2005, Miyazawa 2001a, Miyazawa 2001b]

Substrates and products:
- 1,4-cineole + [reduced NADPH-hemoprotein reductase] + H+ + O2 -> 2-exo-hydroxy-1,4-cineole + [oxidized NADPH-hemoprotein reductase] + H2O; Homo sapiens, Rattus norvegicus [Miyazawa 2001b]
- 1,8-cineole + [reduced NADPH-hemoprotein reductase] + H+ + O2 -> 2-exo-hydroxy-1,8-cineole + [oxidized NADPH-hemoprotein reductase] + H2O; Rattus norvegicus, Homo sapiens [Miyazawa 2001a, Miyazawa 2001b]
- 1,8-cineole + [reduced NADPH-hemoprotein reductase] + H+ + O2 -> 2alpha-hydroxy-1,8-cineole + [oxidized NADPH-hemoprotein reductase] + H2O; Homo sapiens [Duisken 2005]
- 1,8-cineole + [reduced NADPH-hemoprotein reductase] + H+ + O2 -> 3alpha-hydroxy-1,8-cineole + [oxidized NADPH-hemoprotein reductase] + H2O; Homo sapiens [Duisken 2005]

Activators (+):
- (3beta,16alpha)-3-hydroxy-20-oxopregn-5-ene-16-carbonitrile (induces activity); Rattus norvegicus [Miyazawa 2001a]
- dexamethasone (induces activity); Rattus norvegicus [Miyazawa 2001b]
- Phenobarbital (induces activity); Rattus norvegicus [Miyazawa 2001a]
- pregnenolone 16alpha-carbonitrile (induces activity); Rattus norvegicus [Miyazawa 2001b]

Inhibitors (-):
- ketoconazole (significant inhibition); Rattus norvegicus, Homo sapiens [Miyazawa 2001a, Miyazawa 2001b]

KM:
- 0.012 mM for 1,8-cineole (pH 7.4, 37°C, formation of 2-hydroxy-1,8-cineole by isoform CYP3A4); Homo sapiens [Duisken 2005]
- 0.019 mM for 1,8-cineole (pH 7.4, 37°C, formation of 3-hydroxy-1,8-cineole by isoform CYP3A4); Homo sapiens [Duisken 2005]
- 0.02 mM for 1,8-cineole (pH 7.4, 37°C, after treatment of animals with pregenolone-16alpha-carbonitrile); Rattus norvegicus [Miyazawa 2001a]
- 0.05 mM for 1,8-cineole (pH 7.4, 37°C); Rattus norvegicus [Miyazawa 2001a]
- 0.141 mM for 1,8-cineole (pH 7.4, 37°C, formation of 3-hydroxy-1,8-cineole by isoform CYP3A5); Homo sapiens [Duisken 2005]
- 0.45 mM for 1,4-cineole (pH 7.4, 37°C); Homo sapiens [Miyazawa 2001b]
- 0.599 mM for 1,8-cineole (pH 7.4, 37°C, formation of 2-hydroxy-1,8-cineole by isoform CYP3A5); Homo sapiens [Duisken 2005]
- 1.033 mM for 1,4-cineole (pH 7.4, 37°C, animals treated with pregnenolone 16alpha-carbonitrile); Rattus norvegicus [Miyazawa 2001b]
- 1.123 mM for 1,4-cineole (pH 7.4, 37°C, animals treated with dexamethasone); Rattus norvegicus [Miyazawa 2001b]

kcat/KM:
- 0.056 mM-1 s-1 for 1,8-cineole (pH 7.4, 37°C, formation of 3-hydroxy-1,8-cineole by isoform CYP3A4); Homo sapiens [Duisken 2005]
- 0.08 mM-1 s-1 for 1,8-cineole (pH 7.4, 37°C, formation of 2-hydroxy-1,8-cineole by isoform CYP3A4); Homo sapiens [Duisken 2005]

Function:
- physiological function (CYP3A4 is a major enzyme involved in the oxidation of 1,8-cineole by human liver microsomes, as there is a good correlation between CYP3A4 contents and 1,8-cineole 2-hydroxylation activities in liver microsomes of eighteen human samples and of various recombinant human P450 enzymes examined, CYP3A4 has the highest activities for 1,8-cineole 2-hydroxylation); Rattus norvegicus [Miyazawa 2001a]

Localisation:
- microsome; Homo sapiens, Rattus norvegicus [Duisken 2005, Miyazawa 2001a]

Source tissue:
- liver; Homo sapiens, Rattus norvegicus [Duisken 2005, Miyazawa 2001a]

Cloning:
- expression in Escherichia coli; Homo sapiens [Duisken 2005]
- expression in insect cells; Rattus norvegicus, Homo sapiens [Miyazawa 2001a, Miyazawa 2001b]

Names used:
- CYP3A4; Homo sapiens, Rattus norvegicus [Duisken 2005, Miyazawa 2001a, Miyazawa 2001b]
- CYP3A5; Homo sapiens [Duisken 2005]

References:
[Duisken 2005] Duisken, M.; Sandner, F.; Bloemeke, B.; Hollender, J. Metabolism of 1,8-cineole by human cytochrome P450 enzymes: identification of a new hydroxylated metabolite (2005), Biochim. Biophys. Acta, 1722, 304-311.
[Miyazawa 2001a] Miyazawa, M.; Shindo, M.; Shimada, T. Oxidation of 1,8-cineole, the monoterpene cyclic ether originated from Eucalyptus polybractea, by cytochrome P450 3A enzymes in rat and human liver microsomes (2001), Drug Metab. Dispos., 29, 200-205.
[Miyazawa 2001b] Miyazawa, M.; Shindo, M.; Shimada, T. Roles of cytochrome P450 3A enzymes in the 2-hydroxylation of 1,4-cineole, a monoterpene cyclic ether, by rat and human liver microsomes (2001), Xenobiotica, 31, 713-723.